Ubiquinone Biosynthesis in Helicobacter pylori 26695
Subsystem of iIT341, a genome-scale metabolic model of Helicobacter pylori 26695. It holds 3 reactions and 3 genes.

1. Hydroxybenzoate octaprenyltransferase, EC 2.5.1.39
   4-Hydroxybenzoate + All-trans-Octaprenyl diphosphate => 3-Octaprenyl-4-hydroxybenzoate + Diphosphate  (cytosol)
   Genes: ubiA [HP1360]

2. Octaprenyl-hydroxybenzoate decarboxylase, EC 4.1.1.98
   3-Octaprenyl-4-hydroxybenzoate + H+ => 2-Octaprenylphenol + CO2  (cytosol)
   Genes: HP0396

3. 2-Octaprenyl-6-methoxy-benzoquinol methylase, EC 2.1.1.201
   2-Octaprenyl-6-methoxy-1,4-benzoquinol + S-Adenosyl-L-methionine => 2-Octaprenyl-3-methyl-6-methoxy- 1,4-benzoquinol + S-Adenosyl-L-homocysteine + H+  (cytosol)
   Genes: ubiE [HP1483]

Genes: ubiA, ubiE, HP0396